mmu-miR-344g-5p
Mus musculus, miRTarBase

Content: experimentally tested microRNA to target interactions; genes are those of the organism named

Weak evidence from HITS-CLIP, PMID 21258322 (1):
- Sema4b (sema domain, immunoglobulin domain (Ig), transmembrane domain (TM) and short cytoplasmic domain, (semaphorin) 4B)

Weak evidence from HITS-CLIP, PMID 23142080 (1):
- Mat2a (methionine adenosyltransferase 2A)
